AF440781 | Monen_00010 | 1038 | 1 | - | putative NADP-specific glutamate dehydrogenase(fragment) | gdhA | | 5.1 general function |
AF440781 | Monen_00020 | 2140 | 1220 | - | putative dihydrodipicolinate synthase | dapA | | 5.1 general function |
AF440781 | Monen_00030 | 2211 | 3152 | + | putative LysR family transcriptional regulator | | | 4.1 transcriptional regulator |
AF440781 | Monen_00040 | 3264 | 3680 | + | hypothetical protein | | | 5.4 hypothetical protein |
AF440781 | Monen_00050 | 4307 | 3684 | - | hypothetical protein | | | 5.4 hypothetical protein |
AF440781 | Monen_00060 | 4570 | 4758 | + | hypothetical protein | | | 5.4 hypothetical protein |
AF440781 | Monen_00070 | 5058 | 5612 | + | hypothetical protein | | | 5.4 hypothetical protein |
AF440781 | Monen_00080 | 6010 | 5693 | - | polyketide synthase | acpX | modification base | 1.1 PKS |
AF440781 | Monen_00090 | 8531 | 6045 | - | polyketide synthase | ksX | modification base | 1.1 PKS |
AF440781 | Monen_00100 | 9542 | 8643 | - | thioesterase | monCII | unusual type | 1.4 Other |
AF440781 | Monen_00110 | 10426 | 9596 | - | putative O-methyltransferase | monE | C-3 | 3.2 modification methylation |
AF440781 | Monen_00120 | 10656 | 12191 | + | putative drug resistance transporter | monT | | 4.3 transport |
AF440781 | Monen_00130 | 12205 | 12780 | + | putative TetR family transcriptional regulator | monRII | | 4.1 transcriptional regulator |
AF440781 | Monen_00140 | 13829 | 13023 | - | putative type II thioesterase | monAIX | type II thioesterase | 1.4 Other |
AF440781 | Monen_00150 | 14121 | 23198 | + | polyketide synthase | monAI | | 1.1 PKS |
AF440781 | Monen_00160 | 23205 | 29921 | + | polyketide synthase | monAII | | 1.1 PKS |
AF440781 | Monen_00170 | 29974 | 42372 | + | polyketide synthase | monAIII | | 1.1 PKS |
AF440781 | Monen_00180 | 42448 | 54564 | + | polyketide synthase | monAIV | | 1.1 PKS |
AF440781 | Monen_00190 | 54614 | 66934 | + | polyketide synthase | monAV | | 1.1 PKS |
AF440781 | Monen_00200 | 66952 | 72054 | + | polyketide synthase | monAVI | | 1.1 PKS |
AF440781 | Monen_00210 | 72051 | 74993 | + | putative LuxR family transcriptional regulator | monH | | 4.1 transcriptional regulator |
AF440781 | Monen_00220 | 76541 | 75051 | - | epoxidase | monCI | | 3.3 modification reduction |
AF440781 | Monen_00230 | 76960 | 76538 | - | epoxide hydrolase/cyclase | monBII | | 3.4 other modification |
AF440781 | Monen_00240 | 77450 | 77016 | - | epoxide hydrolase/cyclase | monBI | | 3.4 other modification |
AF440781 | Monen_00250 | 88708 | 77447 | - | polyketide synthase | monAVIII | | 1.1 PKS |
AF440781 | Monen_00260 | 93741 | 88816 | - | polyketide synthase | monAVII | | 1.1 PKS |
AF440781 | Monen_00270 | 93981 | 95273 | + | cytochrome P450 | monD | C-26 hydroxylate | 3.3 modification reduction |
AF440781 | Monen_00280 | 96141 | 95338 | - | transcriptional activator | monRI | SARP family | 4.1 transcriptional regulator |
AF440781 | Monen_00290 | 96941 | 96138 | - | type II thioesterase | monAX | type II thioesterase | 1.4 Other |
AF440781 | Monen_00300 | 97580 | 98953 | + | hypothetical protein | | | 5.4 hypothetical protein |
AF440781 | Monen_00310 | 99983 | 98991 | - | putative lipase | | | 5.1 general function |
AF440781 | Monen_00320 | 101433 | 100507 | - | putative cation efflux protein | | | 4.3 transport |
AF440781 | Monen_00330 | 102581 | 101490 | - | putative small-conductance mechanosensitive channel | | | 4.3 transport |
AF440781 | Monen_00340 | 102924 | 103450 | + | putative amidinotransferase(fragment) | amtA | | 5.1 general function | biosynthetic gene cluster (DoBISCUIT) (part 1 of 2)

Organism: Streptomyces virginiae; strain ATCC 15413

Genes, in cluster order
- Monen_00040 (Monen_00040, AF440781 3264-3680, +): hypothetical protein. 5.4 hypothetical protein
  note: SCN_4
  PMID 12940979: Analysis of the biosynthetic gene cluster for the polyether antibiotic monensin in Streptomyces cinnamonensis and evidence for the role of monB and monC genes in oxidative cyclization. (Mol Microbiol. , 2003) Curator's comment: monensin生合成 gene clusterの解析論文。 ORF4: Unknown 本文中に詳細記載なし。
- Monen_00050 (Monen_00050, AF440781 4307-3684, -): hypothetical protein. 5.4 hypothetical protein
  note: SCN_5
  PMID 12940979: Analysis of the biosynthetic gene cluster for the polyether antibiotic monensin in Streptomyces cinnamonensis and evidence for the role of monB and monC genes in oxidative cyclization. (Mol Microbiol. , 2003) Curator's comment: monensin生合成 gene clusterの解析論文。 ORF5: Unknown 本文中に詳細記載なし。
- Monen_00060 (Monen_00060, AF440781 4570-4758, +): hypothetical protein. 5.4 hypothetical protein
  note: SCN_6
  PMID 12940979: Analysis of the biosynthetic gene cluster for the polyether antibiotic monensin in Streptomyces cinnamonensis and evidence for the role of monB and monC genes in oxidative cyclization. (Mol Microbiol. , 2003) Curator's comment: monensin生合成 gene clusterの解析論文。 ORF6: Unknown 本文中に詳細記載なし。
- Monen_00070 (Monen_00070, AF440781 5058-5612, +): hypothetical protein. 5.4 hypothetical protein
  note: SCN_7
  PMID 12940979: Analysis of the biosynthetic gene cluster for the polyether antibiotic monensin in Streptomyces cinnamonensis and evidence for the role of monB and monC genes in oxidative cyclization. (Mol Microbiol. , 2003) Curator's comment: monensin生合成 gene clusterの解析論文。 ORF7: Unknown 本文中に詳細記載なし。
- acpX (Monen_00080, AF440781 6010-5693, -): polyketide synthase. modification base; 1.1 PKS
  note: SCN_8
  modules and substrates: 13
  domain order (lower case is inactive): ACP
  PMID 12940979: Analysis of the biosynthetic gene cluster for the polyether antibiotic monensin in Streptomyces cinnamonensis and evidence for the role of monB and monC genes in oxidative cyclization. (Mol Microbiol. , 2003) Curator's comment: monensin生合成 gene clusterの解析論文。 ORF8: ACP figではORF8のままだが、本文中ではacpXとされている。 acpXの推定産物は106aaタンパクで、知られているtypeI and type II PKSsのACPs(特にmodular PKSsのACPs)に明らかな配列同一性がある。 上流に隣接するORF9(ksX)と共に、正確な役割はわかっていない。 Related Reference ACC Q27W65 NITE Niger_00100 PmId PMID 17584617: Insights into polyether biosynthesis from analysis of the nigericin biosynthetic gene cluster in Streptomyces sp. DSM4137. (Chem Biol. , 2007) Curator's comment: 2nd, id59%, 2e-20 Streptomyces violaceoniger NigAXI [Niger_00100]putative acyl carrier protein Nigericin生合成clusterの同定論文。 polyetherであるnigericin, nanchangmycin, and monensinのclusterには共通して、分離したORFの形でKSとACPが存在する。 S. cinnamonensis(monensin-overproducing strain A519)のmonACPX不活化変異株が本論文では作成されており、この変異株ではmonensinAとBの生産が他のdemethyl-, dehydroxy-, epi-monensinと比較して1000分の1に低下すること、monACPXの遺伝子をtransで相補するとmonensin生産が回復することが示されている。 polyketide鎖の伸長には関係せず、triepoxide中間体の正しいcyclizationに重要なのではないかと予想している。また、これら3種類の完全長直線polyketide鎖は、KS activity(NigAX, MonKSX, NanA9)によって、modular PKSからtype II ACP(NigACPX, MonACPX, or NanA10)に転移され、ACPに結合した状態でoxidative cyclizationや他のtailoring reactionを受けるとしている。
- ksX (Monen_00090, AF440781 8531-6045, -): polyketide synthase. modification base; 1.1 PKS
  note: SCN_9
  modules and substrates: 13
  domain order (lower case is inactive): KS - at
  PMID 12940979: Analysis of the biosynthetic gene cluster for the polyether antibiotic monensin in Streptomyces cinnamonensis and evidence for the role of monB and monC genes in oxidative cyclization. (Mol Microbiol. , 2003) Curator's comment: monensin生合成 gene clusterの解析論文。 ORF9: KS figではORF9のままだが、本文中ではksXとされている。 ksXによってコードされるであろうタンパクのN末領域(450aa)は、信頼のおけるtype I PKSのKS domainにとても高い配列相同性を示し、active site residue cysteine-197を完備している。 対してC末側半分(380aa)は、公開されたDBにおけるいかなるタンパク配列にも明らかな度合いの関連性を示さなかった。 Related Reference ACC Q27W64 NITE Niger_00110 PmId PMID 17584617: Insights into polyether biosynthesis from analysis of the nigericin biosynthetic gene cluster in Streptomyces sp. DSM4137. (Chem Biol. , 2007) Curator's comment: 2nd, id50%, 0.0 Streptomyces violaceoniger NigAX Nigericin生合成clusterの同定論文。 polyetherであるnigericin, nanchangmycin, and monensinのclusterには共通して、分離したORFの形でKSとACPが存在する。 S. cinnamonensis(monensin-overproducing strain A519)のmonKSX不活化変異株が本論文では作成されており、この実験結果より、monKSXはpolyketide鎖の伸長には関係せず、triepoxide中間体の正しいcyclizationに重要なのではないかと予想している。 また、これら3種類の完全長直線polyketide鎖は、KS activity(NigAX, MonKSX, NanA9)によって、modular PKSからtype II ACP(NigACPX, MonACPX, or NanA10)に転移され、ACPに結合した状態でoxidative cyclizationや他のtailoring reactionを受けるとしている。
- monCII (Monen_00100, AF440781 9542-8643, -): thioesterase. unusual type; 1.4 Other
  note: monensin epoxide hydrolase; MonCII
  PMID 12940979: Analysis of the biosynthetic gene cluster for the polyether antibiotic monensin in Streptomyces cinnamonensis and evidence for the role of monB and monC genes in oxidative cyclization. (Mol Microbiol. , 2003) PMID 16897798: Evidence that a novel thioesterase is responsible for polyketide chain release during biosynthesis of the polyether ionophore monensin. (Chembiochem. , 2006) Curator's comment: [PMID: 12940979](2003) monensin生合成 gene clusterの解析論文。 MonCII: Cyclase monCII のTargeted gene replacementによってmonensin非産生。 --- [PMID: 16897798](2006) abstract epoxide hydrolaseであると考えられてきたが、alpha/beta-hydrolase structural familyに属する新しいthioesteraseである。 精製されたrecombinant MonCII は、monensin AのN-acetylcysteamine thioester derivativeを含むいくつかのthioester基質を加水分解する。 phenylmethanesulfonyl fluorideのような酵素のhallmark inhibitorとのincubationは、thioesterase活性の抑制と、MonCII のacylated formの蓄積を導く。
- monE (Monen_00110, AF440781 10426-9596, -): putative O-methyltransferase. C-3; 3.2 modification methylation; EC 2.1.1.-
  note: SAM dependent; MonE
  PMID 12940979: Analysis of the biosynthetic gene cluster for the polyether antibiotic monensin in Streptomyces cinnamonensis and evidence for the role of monB and monC genes in oxidative cyclization. (Mol Microbiol. , 2003) Curator's comment: monensin生合成 gene clusterの解析論文。 MonE: Methyltransferase erythromycin生合成における類似ステップを参照すると、monensinのC-3 methoxy基はS-adenosylmethionine(SAM)-dependent methyltransferaseによって導入されるだろう。 monEの推定遺伝子産物はconserved SAM binding motifを含み、信頼のおけるSAM-dependent O-, C- and N-methyltransferasesに有意な配列相同性を示す。 Related Reference ACC Q8KI52 PmId Curator's comment: Blast id40% Nocardia aerocolonigenes_rbmF(rebM) Methyltransferase indolocarbazole抗生物質であるrebeccamycin生合成クラスターに関する文献。 rebeccamycin生合成クラスターの11個の遺伝子のうち、 9個の遺伝子について各々のmutantを作成し、生成物を調べることによって各遺伝子の機能を調べている。NMRとLCMSの解析結果より、rebM mutantではrebeccamycinは検出されず、4'-O-demethylrebeccamycinが生成されるに留まっていたことから、rebMはglucose部分の4-hydroxy基をメチル化しているとしている。 ACC O52570 NITE Rifam_00560 PmId PMID 12623077: Isolation and characterization of 27-O-demethylrifamycin SV methyltransferase provides new insights into the post-PKS modification steps during the biosynthesis of the antitubercular drug rifamycin B by Amycolatopsis mediterranei S699. (Arch Biochem Biophys. , 2003) Curator's comment: Blast id40% Amycolatopsis mediterranei C-27 O-methyltransferase 27-O-demethylrifamycin SV methyltransferaseの同定。 27-O-demethylrifamycin SV → rifamycin SV ACC Q9X5Q9 PmId Curator's comment: Blast id40% Streptomyces lavendulae_mitM MitM --- [PMID:10099135]
- monT (Monen_00120, AF440781 10656-12191, +): putative drug resistance transporter. 4.3 transport
  note: membrane transporter; putative monensin transporter; MonT
  PMID 12940979: Analysis of the biosynthetic gene cluster for the polyether antibiotic monensin in Streptomyces cinnamonensis and evidence for the role of monB and monC genes in oxidative cyclization. (Mol Microbiol. , 2003) Curator's comment: monensin生合成 gene clusterの解析論文。 MonT: Efflux protein, resistance protein MonTは、抗生物質排出に関連するtransmembrane proteinsのlarge familyに明らかな配列類似性を示す。monTはmonensinの排出に関連し、これによって産生株に自己抵抗性を与えると考えられる。 Related Reference ACC Q9XE01 NITE Virg_00360 PmId PMID 10322037: Identification and in vivo functional analysis of a virginiamycin S resistance gene (varS) from Streptomyces virginiae. (J Bacteriol. , 1999) PMID 11222601: Identification of the varR gene as a transcriptional regulator of virginiamycin S resistance in Streptomyces virginiae. (J Bacteriol. , 2001) Curator's comment: 39th, 42%, 4e-70 Streptomyces virginiae_varS VarS --- [PMID: 10322037](1999) virginiamycin産生とvirginiae butanolide生合成のtranscriptional regulator_barA、その支配下にあるbarBがわかっており、これらとoperon形成している下流ORF_varSを同定。S. lividansに導入して、virginiamycin S-specific resistanceを確認。14TMSs。 --- [PMID: 11222601](2001) VarRはS. virginiaeでのVirginiamycin S排出に関与する遺伝子varSの制御を行う。Virginiamycin S存在依存に発現が上昇。
- monRII (Monen_00130, AF440781 12205-12780, +): putative TetR family transcriptional regulator. 4.1 transcriptional regulator
  note: putative repressor; DNA binding protein; MonRII
  PMID 12940979: Analysis of the biosynthetic gene cluster for the polyether antibiotic monensin in Streptomyces cinnamonensis and evidence for the role of monB and monC genes in oxidative cyclization. (Mol Microbiol. , 2003) Curator's comment: monensin生合成 gene clusterの解析論文。 MonRII: Transcriptional regulator MonRIIは、tetracenomycin生合成clusterのnegative regulatorであるTcmRに明らかな配列類似を示す。 Related Reference ACC P39885 PmId PMID 1592820: The Streptomyces glaucescens TcmR protein represses transcription of the divergently oriented tcmR and tcmA genes by binding to an intergenic operator region. (J Bacteriol. , 1992) Curator's comment: 37th, id34%, 2e-14 Streptomyces glaucescens_tcmR HTH-type transcriptional regulator tcmR (Tetracenomycin C transcriptional repressor) tcmRありなしでのtcmAへの影響、TcmR proteinの結合条件を検討している。 TcmR proteinはtcmA と tcmRの転写を阻害するrepressorとして機能する。
- monAIX (Monen_00140, AF440781 13829-13023, -): putative type II thioesterase. type II thioesterase; 1.4 Other
  note: MonAIX
  PMID 12940979: Analysis of the biosynthetic gene cluster for the polyether antibiotic monensin in Streptomyces cinnamonensis and evidence for the role of monB and monC genes in oxidative cyclization. (Mol Microbiol. , 2003) Curator's comment: monensin生合成 gene clusterの解析論文。 MonAIX: Thioesterase monAIX and monAXは相互の配列相同性がある。 これらはrifamycin, tylosin, erythromycin生合成のtype II thioesteraseに相同性が最も高い。 Related Reference ACC Q7BUF9 NITE Rifam_00540 PmId PMID 19103602: Structure and functional analysis of RifR, the type II thioesterase from the rifamycin biosynthetic pathway. (J Biol Chem. , 2009) Curator's comment: BLAST id50% Amycolatopsis mediterranei_rifR RifR [Rifam_00540]type II thioesterase RifRは、acyl-CoAsよりもacyl carrier domainのphosphopantetheinyl armからのacyl unitsを加水分解する(Steady-state kinetics)。 helical lidの運動が、RifR active siteへの基質のアクセスを調節する(立体構造解析)。 RifRがCoA基質よりACP基質への反応を好むことは、type II thioesteraseがcarrier domainsから異常unitsを除くようなhousekeeping functionsをすると考えられていることに一致する。 ACC Q846W2 NITE Monen_00290 PmId PMID 16984884: Identification of NanE as the thioesterase for polyether chain release in nanchangmycin biosynthesis. (Chem Biol. , 2006) Curator's comment: BLAST id48% Streptomyces cinnamonensis_monAX Thioesterase 対照実験として。 MonAXはdiketide-SNACを加水分解したが、polyether-SNACを加水分解しなかった。 よって、polyether鎖の放出には関与しない。
- monAI (Monen_00150, AF440781 14121-23198, +): polyketide synthase. 1.1 PKS
  note: monensin PKS module L and 1; MonAI
  modules and substrates: 0 malonyl-CoA; 1 methylmalonyl-CoA
  domain order (lower case is inactive): KSQ - AT - ACP - KS - AT - dh - kr - ACP
  PMID 12940979: Analysis of the biosynthetic gene cluster for the polyether antibiotic monensin in Streptomyces cinnamonensis and evidence for the role of monB and monC genes in oxidative cyclization. (Mol Microbiol. , 2003) PMID 11774001: Engineering of complex polyketide biosynthesis--insights from sequencing of the monensin biosynthetic gene cluster. (J Ind Microbiol Biotechnol. , 2001) Curator's comment: [PMID: 12940979](2003) monensin生合成 gene clusterの解析論文。 MonAI: Polyketide synthase loading(KSQ, AT, ACP), module1(KS, AT, dh, kr, ACP) KSQ domainはKS domainに似ているが、active site Cys→Gln(Q) --- [PMID: 11774001](2001) 同じ著者らの先行論文。 KSQ domainを持ったmonensin A PKS由来LMで、erythromycin産生PKSのLMを置換すると、propionateではなくacetate unitがstarterとして取り込まれたC13-methyl erythromycin Aを良好な収量で産生し、実質的にerythromycin Aがなくなる。
- monAII (Monen_00160, AF440781 23205-29921, +): polyketide synthase. 1.1 PKS
  note: MonAII
  modules and substrates: 2 methylmalonyl-CoA
  domain order (lower case is inactive): KS - AT - DH - ER - KR - ACP
  PMID 12940979: Analysis of the biosynthetic gene cluster for the polyether antibiotic monensin in Streptomyces cinnamonensis and evidence for the role of monB and monC genes in oxidative cyclization. (Mol Microbiol. , 2003) Curator's comment: monensin生合成 gene clusterの解析論文。 MonAII: Polyketide synthase module2(KS, AT, DH, ER, KR, ACP)
- monAIII (Monen_00170, AF440781 29974-42372, +): polyketide synthase. 1.1 PKS
  note: MonAIII
  modules and substrates: 3 malonyl-CoA; 4 methylmalonyl-CoA
  domain order (lower case is inactive): KS - AT - DH - KR - ACP - KS - AT - DH - ER - KR - ACP
  PMID 12940979: Analysis of the biosynthetic gene cluster for the polyether antibiotic monensin in Streptomyces cinnamonensis and evidence for the role of monB and monC genes in oxidative cyclization. (Mol Microbiol. , 2003) Curator's comment: monensin生合成 gene clusterの解析論文。 MonAIII: Polyketide synthase module3(KS, AT, DH, KR, ACP), module4(KS, AT, DH, ER, KR, ACP)
- monAIV (Monen_00180, AF440781 42448-54564, +): polyketide synthase. 1.1 PKS
  note: MonAIV
  modules and substrates: 5 A: ethylmalonyl-CoA; B: methylmalonyl-CoA; 6 malonyl-CoA
  domain order (lower case is inactive): KS - AT - DH - KR - ACP - KS - AT - DH - ER - KR - ACP
  PMID 12940979: Analysis of the biosynthetic gene cluster for the polyether antibiotic monensin in Streptomyces cinnamonensis and evidence for the role of monB and monC genes in oxidative cyclization. (Mol Microbiol. , 2003) PMID 25044264: Predicted incorporation of non-native substrates by a polyketide synthase yields bioactive natural product derivatives. (Chembiochem. , 2014) Curator's comment: [PMID: 12940979](2003) monensin生合成 gene clusterの解析論文。 MonAIV: Polyketide synthase module5(KS, AT, DH, KR, ACP), module6(KS, AT, DH, ER, KR, ACP) --- [PMID: 25044264](2014) monensin PKSのはmodule 5のAT domainがethylmalonyl-CoAを取り込むとmonensin Aを、methylmalonyl-CoAを取り込むとmonensin Bを生合成する。 このAT5の分子モデリングから非天然基質の取り込みを予測し、これを検証している。
- monAV (Monen_00190, AF440781 54614-66934, +): polyketide synthase. 1.1 PKS
  note: MonAV
  modules and substrates: 7 methylmalonyl-CoA; 8 malonyl-CoA
  domain order (lower case is inactive): KS - AT - DH - KR - ACP - KS - AT - DH - ER - KR - ACP
  PMID 12940979: Analysis of the biosynthetic gene cluster for the polyether antibiotic monensin in Streptomyces cinnamonensis and evidence for the role of monB and monC genes in oxidative cyclization. (Mol Microbiol. , 2003) Curator's comment: monensin生合成 gene clusterの解析論文。 MonAV: Polyketide synthase module7(KS, AT, DH, KR, ACP) module8(KS, AT, DH, ER, KR, ACP)